5-10-Methylenetetrahydrofolate (cpd00125) in ModelSEED biochemistry

formula C20H21N7O6, charge -2, mass 455.0; SMILES Nc1nc2c(c(=O)[nH]1)N1CN(c3ccc(C(=O)N[C@@H](CCC(=O)[O-])C(=O)[O-])cc3)C[C@H]1CN2; InChIKey QYNUQALWYRSVHF-OLZOCXBDSA-L

Synonyms: (6R)-5,10-CH2-H4folate; (6R)-5,10-Methylenetetrahydrofolate; (6R)-5,10-methylene-5,6,7,8-tetrahydrofolate; 5,10-Methylene-THF; 5,10-Methylenetetrahydrofolate; 5,10-methylene-H4PteGlu1; 5,10-methylene-THF; 5,10-methylenetetrahydrofolate

KEGG C00143; MetaCyc METHYLENE-THF; ChEBI 15636; BiGG mlthf

Formed in:
- NAD + Glycine + Tetrahydrofolate <=> NADH + CO2 + NH3 + 5-10-Methylenetetrahydrofolate (rxn00908, EC 1.4.4.2, 1.8.1.4)
- NADP + 5-Methyltetrahydrofolate <=> NADPH + H+ + 5-10-Methylenetetrahydrofolate (rxn00910, EC 1.5.1.20)
- NAD + 5-Methyltetrahydrofolate <=> NADH + H+ + 5-10-Methylenetetrahydrofolate (rxn04954, EC 1.5.1.20)
- Tetrahydrofolate + S-Aminomethyldihydrolipoylprotein <=> NH3 + 5-10-Methylenetetrahydrofolate + Dihydrolipolprotein (rxn06600, EC 2.1.2.10)
- Tetrahydrofolate + S-aminomethyldihydrolipoamide <=> NH3 + 5-10-Methylenetetrahydrofolate + Dihydrolipoamide (rxn09498)
- 5-10-Methylenetetrahydrofolate [inside] <=> 5-10-Methylenetetrahydrofolate [outside] (rxn09737)
- Formaldehyde + Tetrahydrofolate <=> H2O + 5-10-Methylenetetrahydrofolate (rxn12217)
- NAD [inside] + Glycine [inside] + Tetrahydrofolate [inside] <=> NADH [inside] + CO2 [outside] + NH3 [outside] + 5-10-Methylenetetrahydrofolate [inside] (rxn12977)
- Tetrahydrofolate + AMINOMETHYLDIHYDROLIPOYL-GCVH <=> NH3 + 5-10-Methylenetetrahydrofolate + DIHYDROLIPOYL-GCVH (rxn19766, EC 2.1.2.10)
- 5-Methyltetrahydrofolate + 2 Oxidized-ferredoxins <=> 2 H+ + 5-10-Methylenetetrahydrofolate + 2 Reduced-ferredoxins (rxn24034, EC 1.5.7.1)
- 5-Methyltetrahydrofolate + Oxidized-ferredoxins <=> 2 H+ + 5-10-Methylenetetrahydrofolate + Reduced-ferredoxins (rxn28000, EC 1.5.7.1)
- Dihydrofolate + Thiamine phosphate => 5-10-Methylenetetrahydrofolate + dUMP (rxn31090)
- Tetrahydrofolate + Chlorplastic Serine <=> Glycine + 5-10-Methylenetetrahydrofolate (rxn33976, EC 2.1.2.1)
- H+ [inside] + 5-10-Methylenetetrahydrofolate [inside] <=> H+ [outside] + 5-10-Methylenetetrahydrofolate [outside] (rxn34512)
- 5-Methyltetrahydrofolate + 2 oxidized [2Fe-2S]-[ferredoxin] <=> 2 H+ + 5-10-Methylenetetrahydrofolate + 2 reduced [2Fe-2S]-[ferredoxin] (rxn48891)
- Tetrahydrofolate + (R)-N(6)-(S(8)-aminomethyldihydrolipoyl)-L-lysyl-[protein] <=> NH3 + 5-10-Methylenetetrahydrofolate + (R)-N(6)-dihydrolipoyl-L-lysyl-[protein] (rxn49110)
- O2 + Tetrahydrofolate + Dimethylglycine <=> H2O2 + 5-10-Methylenetetrahydrofolate + Sarcosine (rxn52151)
Consumed in:
- H2O + Glycine + 5-10-Methylenetetrahydrofolate <=> L-Serine + Tetrahydrofolate (rxn00692, EC 2.1.2.1)
- NAD + 5-10-Methylenetetrahydrofolate <=> NADH + 5-10-Methenyltetrahydrofolate (rxn00906, EC 1.5.1.15)
- NADP + 5-10-Methylenetetrahydrofolate <=> NADPH + 5-10-Methenyltetrahydrofolate (rxn00907, EC 1.5.1.5)
- 5-10-Methylenetetrahydrofolate + FADH2 <=> FAD + 5-Methyltetrahydrofolate (rxn00909, EC 1.5.1.20, 1.7.99.5)
- H2O + D-Alanine + 5-10-Methylenetetrahydrofolate <=> Tetrahydrofolate + 2-Methylserine (rxn00911, EC 2.1.2.7)
- H2O + 3-Methyl-2-oxobutanoate + 5-10-Methylenetetrahydrofolate <=> Tetrahydrofolate + 2-Dehydropantoate (rxn00912, EC 2.1.2.11)
- H2O + 5-10-Methylenetetrahydrofolate + dCMP <=> Tetrahydrofolate + 5-Hydroxymethyldeoxycytidylate (rxn01223, EC 2.1.2.8)
- 5-10-Methylenetetrahydrofolate + dCMP => Dihydrofolate + Deoxy-5-methylcytidylate (rxn01224, EC 2.1.1.54)
- 5-10-Methylenetetrahydrofolate + dUMP => dTMP + Dihydrofolate (rxn01520, EC 2.1.1.45)
- 5-10-Methylenetetrahydrofolate + dUMP + FADH2 => FAD + Tetrahydrofolate + dTMP (rxn04464, EC 2.1.1.148)
- 2 H+ + 5-10-Methylenetetrahydrofolate + Reducedferredoxin <=> 5-Methyltetrahydrofolate + Oxidizedferredoxin (rxn05942, EC 1.5.7.1)
- 5-10-Methylenetetrahydrofolate + FADH2 + tRNA UpsiC <=> FAD + Tetrahydrofolate + tRNA TpsiC (rxn06459, EC 2.1.1.74)
- 5-10-Methylenetetrahydrofolate + dUMP + FMNH2 => FMN + Tetrahydrofolate + dTMP (rxn11007, EC 2.1.1.45)
- 2 H+ + 5-10-Methylenetetrahydrofolate + 2 Reducedferredoxin <=> 5-Methyltetrahydrofolate + 2 Oxidizedferredoxin (rxn14396, EC 1.5.7.1)
- 5-10-Methylenetetrahydrofolate + FADH2 + tRNA-with-uridine-54 <=> FAD + Tetrahydrofolate + tRNA-with-ribothymidine-54 (rxn17435, EC 2.1.1.74)
- 5-10-Methylenetetrahydrofolate + Deoxy-UMP <=> Dihydrofolate + Deoxy-TMP (rxn34042, EC 2.1.1.45)
- NADPH + H+ + 5-10-Methylenetetrahydrofolate + dUMP => NADP + Tetrahydrofolate + dTMP (rxn37797, EC 2.1.1.148)
- 2 H+ + 5-10-Methylenetetrahydrofolate + 2 e- <=> 5-Methyltetrahydrofolate (rxn41208)
- NADH + H+ + 5-10-Methylenetetrahydrofolate + uridine(54) in tRNA <=> NAD + Tetrahydrofolate + 5-methyluridine(54) in tRNA (rxn49101)
- H2O + 5-10-Methylenetetrahydrofolate + dUMP <=> Tetrahydrofolate + 5-hydroxymethyl-dUMP (rxn52619)
- NADPH + H+ + 5-10-Methylenetetrahydrofolate + uridine(54) in tRNA <=> NADP + Tetrahydrofolate + 5-methyluridine(54) in tRNA (rxn55246)
- NADPH + H+ + UMP + 5-10-Methylenetetrahydrofolate => NADP + Tetrahydrofolate + 5-methyl-UMP (rxn55756)
- 2 H+ [inside] + 5-10-Methylenetetrahydrofolate [inside] + 2 e- [outside] <=> 5-Methyltetrahydrofolate [inside] (rxn59158)